A lipid-related gene of Mus musculus (LIPID MAPS Proteome Database).

EC Number: 4.1.2.27
Catalytic Activity: Sphinganine 1-phosphate = phosphoethanolamine + palmitaldehyde. {ECO:0000269 PubMed:9464245}.
Cofactor: Name=pyridoxal 5'-phosphate; Xref=ChEBI:CHEBI:597326; Evidence={ECO:0000250};
Function: Cleaves phosphorylated sphingoid bases (PSBs), such as sphingosine-1-phosphate, into fatty aldehydes and phosphoethanolamine. Elevates stress-induced ceramide production and apoptosis. {ECO:0000269 PubMed:9464245}.
Pathway: Lipid metabolism; sphingolipid metabolism.
Similarity: Belongs to the group II decarboxylase family. Sphingosine-1-phosphate lyase subfamily. {ECO:0000305}.
Subcellular Location: Endoplasmic reticulum membrane {ECO:0000250}; Single-pass type III membrane protein {ECO:0000250}.
Subunit: Homodimer. {ECO:0000250}.
Tissue Specificity: Highest levels are found in liver, followed by kidney, lung, heart and brain. {ECO:0000269 PubMed:9464245}.
KEGG pathways: Sphingolipid metabolism
BioCyc pathways: sphingosine and sphingosine-1-phosphate metabolism
Reactome pathways: Sphingolipid de novo biosynthesis
GO function: carboxy-lyase activity (IEA); pyridoxal phosphate binding (IEA); sphinganine-1-phosphate aldolase activity (ISS)
GO process: androgen metabolic process (IMP); apoptotic signaling pathway (ISS); ceramide metabolic process (ISS); estrogen metabolic process (IMP); execution phase of apoptosis (IEA); face morphogenesis (IMP); fatty acid metabolic process (ISS); female gonad development (IMP); fibroblast migration (IMP); hemopoiesis (IMP); kidney development (IMP); Leydig cell differentiation (IMP); luteinization (IMP); nitrogen compound metabolic process (IMP); palate development (IMP); platelet-derived growth factor receptor signaling pathway (IMP); post-embryonic development (IMP); regulation of multicellular organism growth (IMP); skeletal system morphogenesis (IMP); spermatogenesis (IMP); sphingolipid catabolic process (ISS); vasculogenesis (IMP)
GO component: endoplasmic reticulum (IEA); integral component of membrane (IEA)
Domains: Pyridoxal phosphate-dependent decarboxylase; Pyridoxal phosphate-dependent transferase; Pyridoxal phosphate-dependent transferase, major region, subdomain 1

Name of this entry: Sgpl1, sphingosine phosphate lyase 1 (Mus musculus).